Oxidized azurin
KEGG compound C05357
Also called: Azurinox

Reactions:
Nitric oxide + H2O + Oxidized azurin <=> Nitrite + Reduced azurin + H+ (R00785, EC 1.7.2.1)
4-Cresol + 4 Oxidized azurin + H2O <=> 4-Hydroxybenzaldehyde + 4 Reduced azurin + 4 H+ (R02675, EC 1.17.9.1)
Arsenite + H2O + 2 Oxidized azurin <=> Arsenate ion + 2 Reduced azurin + 2 H+ (R05751, EC 1.20.9.1)
Primary alcohol + 2 Oxidized azurin <=> Aldehyde + 2 Reduced azurin + 2 H+ (R09480, EC 1.1.9.1)
2,4-Dimethylphenol + 4 Oxidized azurin + H2O <=> 4-Hydroxy-3-methylbenzaldehyde + 4 Reduced azurin + 4 H+ (R11194, EC 1.17.9.1)
4-Cresol + 2 Oxidized azurin + H2O <=> p-Hydroxybenzyl alcohol + 2 Reduced azurin + 2 H+ (R12133, EC 1.17.9.1)
p-Hydroxybenzyl alcohol + 2 Oxidized azurin <=> 4-Hydroxybenzaldehyde + 2 Reduced azurin + 2 H+ (R12134, EC 1.17.9.1)
(+)-Pinoresinol + 2 Oxidized azurin + H2O <=> (+)-6-Hydroxypinoresinol + 2 Reduced azurin + 2 H+ (R12653, EC 1.17.9.2)

Cross-references:
PubChem: 7734
